Candidate Homo sapiens genes, from OCR of the figure and alias matching: SHH, SMO, SUFU, CCND1, CCND2
Candidate Mus musculus genes, from OCR of the figure and alias matching: Shh, Smo, Sufu, Ccnd1, Ccnd2

Caption: Schematic of the sonic hedgehog signaling pathway in the primary cilium. (A) In the absence of Shh, Ptch resides at the base of the cilium whereas Smo is in the cytoplasm and the pathway is off. (B) In the presence of Shh or in medulloblastoma, Smo becomes located to the cilium. In the absence of Ptch or when Smo or SuFu are mutated, Gli and the levels of targets increase. Asterisk (*) identifies proteins mutated in medulloblastoma.
Paper: Cerebellum: Development and Medulloblastoma. Martine F. Roussel, et al. Curr Top Dev Biol. ;94:235-282. PMC3213765, F13
Pathway figure: The sonic hedgehog signaling pathway in the primary cilium
